ZNF689: pathway-derived functional interactions
Reactome functional interaction network. Organism: Homo sapiens.

- ZNF689 is acted on by [expression control] FOS, NFYA, NFYB, SIX5, SP1, YY1.